Organism: Mus musculus
Source: PhosphoSitePlus regulatory sites

Modified sites with a known effect (3):
- S375 phosphorylation: ERLFQGYsFVAPSIL | domain Pkinase_C | function: enzymatic activity, induced | PMID 17196532
- T645 phosphorylation: PDNQPLKtPCFTLHY | domain Pkinase | function: enzymatic activity, induced | PMID 17117922
- T764 phosphorylation: LSSNPLMtPDILGSS | function: phosphorylation; enzymatic activity, induced | note: T645 phosphorylation | PMID 17117922

Protein: Rps6ka5 (ribosomal protein S6 kinase A5)
Protein type: EC 2.7.11.1; KINASE; Kinase, protein; Protein kinase, AGC; Protein kinase, Ser/Thr (non-receptor)
UniProt: Q8C050
